compound 7 [Nguyen et al., 2023]
Type: synthetic organic

Targets:
1. activin A receptor type 1 [ACVR1] (inhibitor, inhibition; pIC50 6.0; human)
2. fibroblast growth factor receptor 1 [FGFR1] (inhibitor, inhibition; pIC50 7.1; human)
3. fibroblast growth factor receptor 2 [FGFR2] (inhibitor, inhibition; pIC50 8.3; human)
4. fibroblast growth factor receptor 3 [FGFR3] (inhibitor, inhibition; pIC50 8.2; human)
5. fibroblast growth factor receptor 4 [FGFR4] (inhibitor, inhibition; pIC50 6.4; human)